pathway: Steroid hormone biosynthesis

ModelSEED model template for fungi. Each reaction is followed by the functional roles that bring it into a model.

3-phosphoadenylylsulfate + Estradiol <=> Adenosine 3-5-bisphosphate + H+ + Estradiol-17beta 3-sulfate (rxn00385; conditional)
NAD + Pregnenolone <=> NADH + H+ + Progesterone (rxn01586; conditional)
  requires: 3beta-hydroxy-Delta5-steroid dehydrogenase (EC 1.1.1.145)
NADH + H+ + Progesterone <=> NAD + 20alpha-Hydroxyprogesterone (rxn01582; conditional)
  requires: 20alpha-hydroxysteroid dehydrogenase (EC 1.1.1.149)
NAD + 17alpha-Estradiol <=> NADH + H+ + Estrone (rxn01688; conditional)
  requires: estradiol 17alpha-dehydrogenase (EC 1.1.1.148)
3-phosphoadenylylsulfate + Estrone <=> Adenosine 3-5-bisphosphate + H+ + Estrone 3-sulfate (rxn01690; conditional)
H2O + Estrone 3-sulfate <=> Sulfate + H+ + Estrone (rxn02798; conditional)
NADH + O2 + H+ + Estrone <=> H2O + NAD + 2-Hydroxyestrone (rxn01694; conditional)
  requires: unspecific monooxygenase (EC 1.14.14.1)
S-Adenosyl-L-methionine + 2-Hydroxyestrone <=> S-Adenosyl-homocysteine + H+ + 2-Methoxyestrone (rxn03258; conditional)
3-phosphoadenylylsulfate + 2-Methoxyestrone <=> Adenosine 3-5-bisphosphate + H+ + 2-Methoxyestrone 3-sulfate (rxn00386; conditional)
NADP + 17alpha-Estradiol <=> NADPH + H+ + Estrone (rxn01689; conditional)
  requires: estradiol 17alpha-dehydrogenase (EC 1.1.1.148)
NADPH + O2 + H+ + Estrone <=> H2O + NADP + 2-Hydroxyestrone (rxn01695; conditional)
  requires: unspecific monooxygenase (EC 1.14.14.1)
NAD + Estradiol <=> NADH + H+ + Estrone (rxn01692; conditional)
  requires: 3(or 17)beta-hydroxysteroid dehydrogenase (EC 1.1.1.51) OR estradiol 17beta-dehydrogenase (EC 1.1.1.62)
NADPH + O2 + H+ + Estrone <=> H2O + NADP + 16alpha-Hydroxyestrone (rxn01696; conditional)
  requires: unspecific monooxygenase (EC 1.14.14.1)
NAD + Estriol <=> NADH + H+ + 16alpha-Hydroxyestrone (rxn03200; conditional)
  requires: estradiol 17beta-dehydrogenase (EC 1.1.1.62)
NADP + Estriol <=> NADPH + H+ + 16alpha-Hydroxyestrone (rxn03201; conditional)
  requires: estradiol 17beta-dehydrogenase (EC 1.1.1.62)
NADP + Estradiol <=> NADPH + H+ + Estrone (rxn01693; conditional)
  requires: 3(or 17)beta-hydroxysteroid dehydrogenase (EC 1.1.1.51) OR estradiol 17beta-dehydrogenase (EC 1.1.1.62)
UDPglucuronate + Estrone <=> UDP + H+ + Estrone glucuronide (rxn01697; conditional)
NAD + Androsterone <=> NADH + H+ + Androstanedione (rxn01793; conditional)
  requires: 3(or 17)alpha-hydroxysteroid dehydrogenase (EC 1.1.1.209) OR 3alpha-hydroxysteroid dehydrogenase (A-specific) (EC 1.1.1.213) OR 3alpha-hydroxysteroid dehydrogenase (B-specific) (EC 1.1.1.50)
NADP + Androsterone <=> NADPH + H+ + Androstanedione (rxn01794; conditional)
  requires: 3(or 17)alpha-hydroxysteroid dehydrogenase (EC 1.1.1.209) OR 3alpha-hydroxysteroid dehydrogenase (A-specific) (EC 1.1.1.213) OR 3alpha-hydroxysteroid dehydrogenase (B-specific) (EC 1.1.1.50)
UDPglucuronate + Androsterone <=> UDP + H+ + Androsterone glucuronide (rxn01795; conditional)
NADH + O2 + H+ + Estradiol <=> H2O + NAD + 2-OH-Estradiol (rxn02214; conditional)
  requires: unspecific monooxygenase (EC 1.14.14.1)
S-Adenosyl-L-methionine + 2-OH-Estradiol <=> S-Adenosyl-homocysteine + H+ + 2-Methoxyestradiol-17beta (rxn03260; conditional)
3-phosphoadenylylsulfate + 2-Methoxyestradiol-17beta <=> Adenosine 3-5-bisphosphate + H+ + 2-Methoxyestradiol-17beta 3-sulfate (rxn00387; conditional)
NADPH + O2 + H+ + Estradiol <=> H2O + NADP + Estriol (rxn02215; conditional)
  requires: unspecific monooxygenase (EC 1.14.14.1)
UDPglucuronate + Estriol <=> UDP + H+ + 16-Glucuronide-estriol (rxn03202; conditional)
NADPH + O2 + H+ + Estradiol <=> H2O + NADP + 2-OH-Estradiol (rxn02216; conditional)
  requires: unspecific monooxygenase (EC 1.14.14.1)
UDPglucuronate + Estradiol <=> UDP + H+ + Estradiol-17beta 3-glucuronide (rxn02217; conditional)
NADP + 17alpha,20alpha-Dihydroxypregn-4-en-3-one <=> NADPH + H+ + 17alpha-Hydroxyprogesterone (rxn02384; conditional)
  requires: 20alpha-hydroxysteroid dehydrogenase (EC 1.1.1.149)
17alpha-Hydroxyprogesterone <=> Acetaldehyde + Androstenedione (rxn01341; conditional)
17alpha-Hydroxypregnenolone <=> Acetaldehyde + DHA (rxn12159; conditional)
NAD + DHA <=> NADH + H+ + Androstenedione (rxn01337; conditional)
  requires: 3beta-hydroxy-Delta5-steroid dehydrogenase (EC 1.1.1.145)
NADP + 5beta-Androstane-3,17-dione <=> NADPH + H+ + Androstenedione (rxn14099; conditional)
NAD + 17alpha-Hydroxypregnenolone <=> NADH + H+ + 17alpha-Hydroxyprogesterone (rxn02385; conditional)
  requires: 3beta-hydroxy-Delta5-steroid dehydrogenase (EC 1.1.1.145)
O2 + 2 H+ + 17alpha-Hydroxyprogesterone + Reducedferredoxin <=> H2O + 21-Deoxycortisol + Oxidizedferredoxin (rxn11982; conditional)
NADPH + H+ + Aldosterone <=> NADP + 11beta,21-Dihydroxy-3,20-oxo-5beta-pregnan-18-al (rxn02636; conditional)
NAD + 3alpha,11beta,21-Trihydroxy-20-oxo-5beta-pregnan-18-al <=> NADH + H+ + 11beta,21-Dihydroxy-3,20-oxo-5beta-pregnan-18-al (rxn03305; conditional)
  requires: 3alpha-hydroxysteroid dehydrogenase (B-specific) (EC 1.1.1.50)
NADP + 3alpha,11beta,21-Trihydroxy-20-oxo-5beta-pregnan-18-al <=> NADPH + H+ + 11beta,21-Dihydroxy-3,20-oxo-5beta-pregnan-18-al (rxn03306; conditional)
  requires: 3alpha-hydroxysteroid dehydrogenase (B-specific) (EC 1.1.1.50)
NAD + 21-Hydroxypregnenolone <=> NADH + H+ + DOC (rxn02905; conditional)
  requires: 3beta-hydroxy-Delta5-steroid dehydrogenase (EC 1.1.1.145)
O2 + 2 H+ + DOC + Reducedferredoxin <=> H2O + Corticosterone + Oxidizedferredoxin (rxn06507; conditional)
NAD + Corticosterone <=> NADH + H+ + 11-Dehydrocorticosterone (rxn02717; gapfilling)
NADP + Corticosterone <=> NADPH + H+ + 11-Dehydrocorticosterone (rxn02718; conditional)
  requires: 11beta-hydroxysteroid dehydrogenase (EC 1.1.1.146)
NAD + Etiocholan-3alpha-ol-17-one <=> NADH + H+ + 5beta-Androstane-3,17-dione (rxn03000; conditional)
  requires: 3alpha-hydroxy-5beta-androstane-17-one 3alpha-dehydrogenase (EC 1.1.1.152) OR 3alpha-hydroxysteroid dehydrogenase (B-specific) (EC 1.1.1.50)
NADP + Etiocholan-3alpha-ol-17-one <=> NADPH + H+ + 5beta-Androstane-3,17-dione (rxn03001; conditional)
  requires: 3alpha-hydroxysteroid dehydrogenase (B-specific) (EC 1.1.1.50)
UDPglucuronate + Etiocholan-3alpha-ol-17-one <=> UDP + H+ + Etiocholan-3alpha-ol-17-one 3-glucuronide (rxn03024; conditional)
NADPH + O2 + H+ + 17alpha-Hydroxypregnenolone <=> H2O + NADP + 17alpha,21-Dihydroxypregnenolone (rxn03196; conditional)
  requires: steroid 21-monooxygenase (EC 1.14.99.10)
O2 + 2 H+ + 17alpha,21-Dihydroxypregnenolone + Reducedferredoxin <=> H2O + 11beta,17alpha,21-Trihydroxypregnenolone + Oxidizedferredoxin (rxn12002; conditional)
NADH + H+ + Cortisol <=> NAD + 11beta,17alpha,21-Trihydroxypregnenolone (rxn02038; conditional)
  requires: 3beta-hydroxy-Delta5-steroid dehydrogenase (EC 1.1.1.145)
NADH + H+ + 4-Androsten-16alpha-ol-3,17-dione <=> NAD + 16alpha-Hydroxydehydroepiandrosterone (rxn03198; conditional)
  requires: 3beta-hydroxy-Delta5-steroid dehydrogenase (EC 1.1.1.145)
NAD + Cortolone <=> NADH + H+ + Urocortisone (rxn03301; conditional)
  requires: 3alpha(or 20beta)-hydroxysteroid dehydrogenase (EC 1.1.1.53)
NAD + Urocortisone <=> NADH + H+ + 4,5beta-Dihydrocortisone (rxn03299; conditional)
  requires: 3alpha-hydroxysteroid dehydrogenase (B-specific) (EC 1.1.1.50)
NADP + 4,5beta-Dihydrocortisone <=> NADPH + H+ + Cortisone (rxn02070; conditional)
NAD + Cortisol <=> NADH + H+ + Cortisone (rxn02034; conditional)
NADP + Cortisol <=> NADPH + H+ + Cortisone (rxn02035; conditional)
  requires: 11beta-hydroxysteroid dehydrogenase (EC 1.1.1.146)
NAD + Cortol <=> NADH + H+ + Urocortisol (rxn03304; conditional)
  requires: 3alpha(or 20beta)-hydroxysteroid dehydrogenase (EC 1.1.1.53)
NAD + Urocortisol <=> NADH + H+ + 5beta-Pregnane-11beta,17alpha,21-triol-3,20-dione (rxn03302; conditional)
  requires: 3alpha-hydroxysteroid dehydrogenase (B-specific) (EC 1.1.1.50)
NADP + 5beta-Pregnane-11beta,17alpha,21-triol-3,20-dione <=> NADPH + H+ + Cortisol (rxn02039; conditional)
NAD + Tetrahydrocorticosterone <=> NADH + H+ + 5beta-Pregnane-11beta,21-diol-3,20-dione (rxn03307; conditional)
  requires: 3alpha-hydroxysteroid dehydrogenase (B-specific) (EC 1.1.1.50)
NADP + Tetrahydrocorticosterone <=> NADPH + H+ + 5beta-Pregnane-11beta,21-diol-3,20-dione (rxn03308; conditional)
  requires: 3alpha-hydroxysteroid dehydrogenase (B-specific) (EC 1.1.1.50)
NADP + Tetrahydrocorticosterone <=> NADPH + H+ + 5beta-Pregnane-3alpha,21-diol-11,20-dione (rxn03310; conditional)
  requires: 11beta-hydroxysteroid dehydrogenase (EC 1.1.1.146)
NAD + 5beta-Pregnane-3alpha,21-diol-11,20-dione <=> NADH + H+ + 21-Hydroxy-5beta-pregnane-3,11,20-trione (rxn03311; conditional)
  requires: 3alpha-hydroxysteroid dehydrogenase (B-specific) (EC 1.1.1.50)
NADP + 5beta-Pregnane-3alpha,21-diol-11,20-dione <=> NADPH + H+ + 21-Hydroxy-5beta-pregnane-3,11,20-trione (rxn03312; conditional)
  requires: 3alpha-hydroxysteroid dehydrogenase (B-specific) (EC 1.1.1.50)
NAD + 3alpha,20alpha,21-Trihydroxy-5beta-pregnane-11-one <=> NADH + H+ + 5beta-Pregnane-3alpha,21-diol-11,20-dione (rxn03313; conditional)
  requires: 3alpha(or 20beta)-hydroxysteroid dehydrogenase (EC 1.1.1.53)
NAD + Diol <=> NADH + H+ + 3alpha-Hydroxy-5beta-pregnane-20-one (rxn03316; conditional)
  requires: 3alpha(or 20beta)-hydroxysteroid dehydrogenase (EC 1.1.1.53)
NAD + 3alpha-Hydroxy-5beta-pregnane-20-one <=> NADH + H+ + 5beta-Pregnane-3,20-dione (rxn03314; conditional)
  requires: 3alpha-hydroxysteroid dehydrogenase (B-specific) (EC 1.1.1.50)
NADPH + H+ + Progesterone <=> NADP + 5beta-Pregnane-3,20-dione (rxn01588; conditional)
  requires: 3-oxo-5beta-steroid 4-dehydrogenase (EC 1.3.99.6)
NADP + 3alpha-Hydroxy-5beta-pregnane-20-one <=> NADPH + H+ + 5beta-Pregnane-3,20-dione (rxn03315; conditional)
  requires: 3alpha-hydroxysteroid dehydrogenase (B-specific) (EC 1.1.1.50)
NADH + H+ + Cortodoxone <=> NAD + 17alpha,21-Dihydroxypregnenolone (rxn03317; conditional)
  requires: 3beta-hydroxy-Delta5-steroid dehydrogenase (EC 1.1.1.145)
NADPH + O2 + H+ + 20alpha-Hydroxycholesterol <=> H2O + NADP + 17alpha,20alpha-Dihydroxycholesterol (rxn03320; conditional)
O2 + 2 H+ + Cortodoxone + Reducedferredoxin <=> H2O + Cortisol + Oxidizedferredoxin (rxn06262; conditional)
NAD + 11beta-Hydroxytestosterone <=> NADH + H+ + 4-Androsten-11beta-ol-3,17-dione (rxn14007; conditional)
  requires: estradiol 17beta-dehydrogenase (EC 1.1.1.62)
NADP + 4-Androsten-11beta-ol-3,17-dione <=> NADPH + H+ + Adrenosterone (rxn03256; conditional)
  requires: 11beta-hydroxysteroid dehydrogenase (EC 1.1.1.146)
NADPH + H+ + Androstanolone <=> NADP + Androstan-3alpha,17beta-diol (rxn14041; conditional)
  requires: 3alpha-hydroxysteroid dehydrogenase (B-specific) (EC 1.1.1.50)
NADPH + O2 + H+ + Pregnenolone <=> H2O + NADP + 7alpha-Hydroxypregnenolone (rxn14164; conditional)
NADP + Allopregnan-20alpha-ol-3-one <=> NADPH + H+ + 5alpha-Pregnane-3,20-dione (rxn14177; conditional)
  requires: 20alpha-hydroxysteroid dehydrogenase (EC 1.1.1.149)
NADP + 5alpha-Pregnane-3,20-dione <=> NADPH + H+ + Progesterone (rxn01583; conditional)
NADPH + H+ + Progesterone <=> NADP + 20alpha-Hydroxyprogesterone (rxn01584; conditional)
  requires: 20alpha-hydroxysteroid dehydrogenase (EC 1.1.1.149)
NADP + 11beta-Hydroxytestosterone <=> NADPH + H+ + 4-Androsten-11beta-ol-3,17-dione (rxn14276; conditional)
  requires: estradiol 17beta-dehydrogenase (EC 1.1.1.62)
NADP + 5beta-Dihydrotestosterone <=> NADPH + H+ + Testosterone (rxn14291; conditional)
NADH + H+ + Testosterone <=> NAD + Androstenediol (rxn01809; conditional)
  requires: 3beta-hydroxy-Delta5-steroid dehydrogenase (EC 1.1.1.145)
NAD + Androstenediol <=> NADH + H+ + DHA (rxn02446; conditional)
  requires: 3(or 17)beta-hydroxysteroid dehydrogenase (EC 1.1.1.51)
3-phosphoadenylylsulfate + DHA <=> Adenosine 3-5-bisphosphate + H+ + Dehydroepiandrosterone sulfate (rxn02445; conditional)
H2O + Dehydroepiandrosterone sulfate <=> Sulfate + H+ + DHA (rxn02444; conditional)
NADPH + O2 + H+ + DHA <=> H2O + NADP + 16alpha-Hydroxydehydroepiandrosterone (rxn02448; conditional)
  requires: unspecific monooxygenase (EC 1.14.14.1)
NADPH + H+ + Allopregnan-20alpha-ol-3-one <=> NADP + Allopregnane-3alpha,20alpha-diol (rxn14375; conditional)
  requires: 3alpha-hydroxysteroid dehydrogenase (A-specific) (EC 1.1.1.213)
NADP + Allopregnane-3alpha,20alpha-diol <=> NADPH + H+ + 3-alpha-OH DHP (rxn14179; conditional)
  requires: 20alpha-hydroxysteroid dehydrogenase (EC 1.1.1.149)
NADPH + H+ + 5alpha-Pregnane-3,20-dione <=> NADP + 3-alpha-OH DHP (rxn14124; conditional)
  requires: 3alpha-hydroxysteroid dehydrogenase (A-specific) (EC 1.1.1.213)
UDPglucuronate + Testosterone <=> UDP + H+ + Testosterone glucuronide (rxn01812; conditional)
NADP + Androstenediol <=> NADPH + H+ + DHA (rxn02447; conditional)
  requires: 3(or 17)beta-hydroxysteroid dehydrogenase (EC 1.1.1.51)
NADPH + O2 + H+ + DHA <=> H2O + NADP + 7alpha-OH-DHEA (rxn14327; conditional)
UDPglucuronate + 2-Methoxyestrone <=> UDP + H+ + 2-Methoxyestrone 3-glucuronide (rxn03025; conditional)
UDPglucuronate + 2-Methoxyestradiol-17beta <=> UDP + H+ + 2-Methoxy-estradiol-17beta 3-glucuronide (rxn03026; conditional)
NADPH + H+ + 4,5beta-Dihydrocortisone <=> NADP + Urocortisone (rxn03300; conditional)
  requires: 3alpha-hydroxysteroid dehydrogenase (B-specific) (EC 1.1.1.50)
NADP + Urocortisol <=> NADPH + H+ + 5beta-Pregnane-11beta,17alpha,21-triol-3,20-dione (rxn03303; conditional)
  requires: 3alpha-hydroxysteroid dehydrogenase (B-specific) (EC 1.1.1.50)
O2 + 2 H+ + Progesterone + Reducedferredoxin <=> H2O + 11beta-Hydroxyprogesterone + Oxidizedferredoxin (rxn06133; conditional)
NADPH + H+ + Allopregnane-21-ol-3,20-dione <=> NADP + 5-alpha-THDOC (rxn14176; conditional)
  requires: 3alpha-hydroxysteroid dehydrogenase (A-specific) (EC 1.1.1.213)
NADPH + H+ + DOC <=> NADP + Allopregnane-21-ol-3,20-dione (rxn14322; conditional)